Reaction: H+ + NADPH + O2 + Estrone <-> H2O + NADP+ + 4-Hydroxyestrone (SABIO-RK)

Homo sapiens: unspecific monooxygenase (EC 1.14.14.1), CYP1A2 (P05177). Source: Roles of cytochromes P450 1A2 and 3A4 in the oxidation of estradiol and estrone in human liver microsomes (PMID 9625734).
  O2 + NADPH + H+ + Estrone => H2O + 4-Hydroxyestrone + NADP+; tissue liver
Homo sapiens: unspecific monooxygenase (EC 1.14.14.1), CYP3A4 (P08684). Source: Roles of cytochromes P450 1A2 and 3A4 in the oxidation of estradiol and estrone in human liver microsomes (PMID 9625734).
  H+ + NADPH + O2 + Estrone => H2O + NADP+ + 4-Hydroxyestrone; tissue liver